Possible Homo sapiens genes, matched automatically to the figure's text: ADCY2, ADCY7, ADCY3, ADCY6, ADCY10, ADCY8, ADCY1, HM13, ADCY5, ADCY4, ADCY9

Caption: Distribution of three proposed variants of UxaE-involving pathways for hexuronate utilization in Bacteria.A. Reconstructed metabolic network of hexuronate utilization in Bacteria. A novel reaction proposed in this work for uncharacterized protein GntE is shown by a dotted line and marked with a question mark.B. The Venn diagram of distribution of three catabolic pathway variants in UxaE-encoding bacterial genomes.
Paper: Tagaturonate–fructuronate epimerase UxaE, a novel enzyme in the hexuronate catabolic network in Thermotoga maritima. Irina A. Rodionova, et al. Environ Microbiol. ;14(11):2920-2934. PMC4505799, Fig. 9
Pathway figure: Distribution of three proposed variants of UxaE-involving pathways for hexuronate utilization in Bacteria.A
